Pathway: L-isoleucine biosynthesis
Organism: Methanococcoides burtonii (strain DSM 6242 / NBRC 107633 / OCM 468 / ACE-M)

Class: Amino-acid biosynthesis

Sub-pathway: L-isoleucine from 2-oxobutanoate
Step 2 of 4: Ketol-acid reductoisomerase (NADP(+)), gene ilvC (Mbur_0708), UniProt Q12Y03, EC 1.1.1.86
  (2R)-2,3-dihydroxy-3-methylbutanoate + NADP(+) = (2S)-2-acetolactate + NADPH + H(+) [RHEA:22068]
  (2R,3R)-2,3-dihydroxy-3-methylpentanoate + NADP(+) = (S)-2-ethyl-2-hydroxy-3-oxobutanoate + NADPH + H(+) [RHEA:13493]
  Cofactors: Mg(2+)
  Evidence for the pathway: by sequence model
Step 3 of 4: Dihydroxy-acid dehydratase, gene ilvD (Mbur_2246), UniProt Q12TW7, EC 4.2.1.9
  (2R)-2,3-dihydroxy-3-methylbutanoate => 3-methyl-2-oxobutanoate + H2O [RHEA:24809]
  (2R,3R)-2,3-dihydroxy-3-methylpentanoate => (S)-3-methyl-2-oxopentanoate + H2O [RHEA:27694]
  Cofactors: [2Fe-2S] cluster, Mg(2+)
  Function: Functions in the biosynthesis of branched-chain amino acids. Catalyzes the dehydration of (2R,3R)-2,3-dihydroxy-3-methylpentanoate (2,3-dihydroxy-3-methylvalerate) into 2-oxo-3-methylpentanoate (2-oxo-3-methylvalerate) and of (2R)-2,3-dihydroxy-3-methylbutanoate (2,3-dihydroxyisovalerate) into 2-oxo-3-methylbutanoate (2-oxoisovalerate), the penultimate precursor to L-isoleucine and L-valine, respectively.
  Evidence for the pathway: by sequence model
